Globoside Branched Forssman

SwissLipids class SLM:000758317.
Synonyms: alpha-D-GalNAc-(1->3)-beta-D-GalNAc-(1->3)-(beta-D-Gal-(1->3)-beta-D-GalNAc-(1->4))-alpha-D-Gal-(1->4)-beta-D-Gal-(1->4)-beta-D-Glc-(1<->1')-ceramide
Parent class: Globoside
Formula: C52H86N4O38R2
SMILES: [C@@H]1([C@H](O[C@@H](O[C@@H]2[C@H]([C@@H](O[C@H]3[C@H](O[C@@H](O[C@@H]4[C@H](O[C@@H](OC[C@@H]([C@@H](*)O)NC(=O)*)[C@@H]([C@H]4O)O)CO)[C@@H]([C@H]3O)O)CO)O[C@@H]([C@@H]2O[C@@H]5O[C@@H]([C@H](O)[C@@H]([C@H]5NC(C)=O)O[C@H]6[C@@H]([C@H]([C@@H](O)[C@H](O6)CO)O)O)CO)CO)O)[C@@H]([C@H]1O[C@@H]7[C@@H]([C@H]([C@@H](O)[C@H](O7)CO)O)NC(C)=O)NC(C)=O)CO)O
ChEBI: CHEBI:141188
Subclasses: Globoside Branched Forssman (d18:0); Globoside Branched Forssman (d18:1(4E)); Globoside Branched Forssman (t18:0)